# Fluotracen hydrochloride (USAN)
KEGG drug D02660

[Properties]
* Formula: C21H24F3N. HCl
* Exact mass: 383.1628
* Mol weight: 383.88

[Efficacy]
* Antidepressant, Antipsychotic

[Cross-references]
* CAS: 35764-29-5
* PubChem: 17396829
* LigandBox: D02660
